Pathway figure: A Review of an Unfavorable Subset of Breast Cancer: Estrogen Receptor Positive Progesterone Receptor Negative.
Paper: A Review of an Unfavorable Subset of Breast Cancer: Estrogen Receptor Positive Progesterone Receptor Negative. Jigisha P. Thakkar, et al. Oncologist. 2011 Mar;16(3):276-285. PMC3228102, F3

Caption: Greater growth factor signaling via the PI3K–Akt–mTOR pathway and predominant MISS ER activity in ER+PR− tumors.Abbreviations: EGFR, epidermal growth factor receptor; ER, estrogen receptor; HER, human epidermal growth factor receptor; IGFR, insulin-like growth factor receptor; MISS, membrane initiated steroid signaling; mTOR, mammalian target of rapamycin; PI3K, phosphoinositide 3-kinase; PR, progesterone receptor.
